Spon2 (MGI:MGI:1923724)
Organism: Mus musculus
Type: Gene Ontology causal activity model

Annotated activities:
- Spon2 has antigen binding [PMID 14691481]
- Spon2 has lipopolysaccharide binding [PMID 14691481]
- Spon2 acts causally upstream of or within mast cell mediated immunity [PMID 14691481]
- Spon2 acts causally upstream of or within defense response to bacterium (occurs in macrophage) [PMID 14691481]
- Spon2 acts causally upstream of or within positive regulation of tumor necrosis factor production [PMID 14691481]
- Spon2 acts causally upstream of or within cellular response to lipopolysaccharide (occurs in macrophage) [PMID 14691481]
- Spon2 acts causally upstream of or within positive regulation of tumor necrosis factor production (occurs in macrophage) [PMID 14691481]
- Spon2 acts causally upstream of or within positive regulation of interleukin-6 production (occurs in macrophage) [PMID 14691481]
- Spon2 acts causally upstream of or within positive regulation of macrophage cytokine production [PMID 14691481]
- Spon2 acts causally upstream of or within opsonization (occurs in macrophage) [PMID 14691481]
- Spon2 acts causally upstream of or within response to lipopolysaccharide [PMID 14691481]
- Spon2 acts causally upstream of or within defense response to virus [PMID 14691481]
- Spon2 acts causally upstream of or within induction of bacterial agglutination [PMID 14691481]
- Spon2 acts causally upstream of or within positive regulation of interleukin-6 production [PMID 14691481]
- Spon2 acts causally upstream of or within defense response to fungus (occurs in macrophage) [PMID 14691481]
- Spon2 acts causally upstream of or within innate immune response [PMID 14691481]
- Spon2 has protein binding; input Lta [PMID 14691481]
Other statements:
- Spon2 (located in extracellular matrix (part of macrophage)) [PMID 14691481]
- Spon2 (located in extracellular region) [PMID 14691481]